Relations of Homo sapiens PANK4 in HumanCyc, through Pathway Commons
Pathway Commons derived these pairs by rule from the database's reactions. Any PMIDs belong to those reactions, and may not test the pair.

PANK4 catalyses a step that follows the step catalysed by VNN1 [PMID 10567687, 11491533]; VNN2 [PMID 10567687, 11491533]; VNN3P [PMID 10567687, 11491533].